ethylene glycol monohexyl ether
Rattus norvegicus, Comparative Toxicogenomics Database, MeSH C052017

Interactions in context:
- ADH4 protein results in increased oxidation of ethylene glycol monohexyl ether (PMID 9630456)
